Reaction: diphosphate + (8Z,11Z)-eicosadienoyl-CoA + H(+) + AMP = ATP + 8,11-Eicosadienoic acid + CoA
Mass and charge balanced.
Compounds:
- diphosphate (MNXM11; chebi:33019), HO7P2, charge -3, SMILES [H]OP(=O)([O-])OP(=O)([O-])[O-]
- (8Z,11Z)-eicosadienoyl-CoA (MNXM1371775; chebi:78670), C41H66N7O17P3S, charge -4, SMILES CCCCCCCC/C=C\C/C=C\CCCCCCC(=O)SCCNC(=O)CCNC(=O)[C@H](O)C(C)(C)COP(=O)([O-])OP(=O)([O-])OC[C@H]1O[C@@H](N2C=NC3=C2N=CN=C3N)[C@H](O)[C@@H]1OP(=O)([O-])[O-]
- H(+) (MNXM1; mnx:PROTON), H, charge 1, SMILES [H+]
- AMP (MNXM728294; chebi:456215), C10H12N5O7P, charge -2, SMILES NC1=NC=NC2=C1N=CN2[C@@H]1O[C@H](COP(=O)([O-])[O-])[C@@H](O)[C@H]1O
- ATP (MNXM3; chebi:30616), C10H12N5O13P3, charge -4, SMILES NC1=NC=NC2=C1N=CN2[C@@H]1O[C@H](COP(=O)([O-])OP(=O)([O-])OP(=O)([O-])[O-])[C@@H](O)[C@H]1O
- 8,11-Eicosadienoic acid (MNXM489476; chebi:180356), C20H36O2, charge 0, SMILES CCCCCCCC/C=C/C/C=C/CCCCCCC(=O)O
- CoA (MNXM727276; chebi:57287), C21H32N7O16P3S, charge -4, SMILES CC(C)(COP(=O)([O-])OP(=O)([O-])OC[C@H]1O[C@@H](N2C=NC3=C2N=CN=C3N)[C@H](O)[C@@H]1OP(=O)([O-])[O-])[C@@H](O)C(=O)NCCC(=O)NCCS

The same reaction in each source database:
- BiGG: AMP C10H12N5O7P + Diphosphate + 8Z,11Z-Eicosadienoyl Coenzyme A = ATP C10H12N5O13P3 + Coenzyme A + 8Z,11Z-Eicosadienoic Acid
- BiGG: AMP C10H12N5O7P + Diphosphate + 8Z,11Z-Eicosadienoyl Coenzyme A = Coenzyme A + ATP C10H12N5O13P3 + 8Z,11Z-Eicosadienoic Acid
- VMH: ATP + Coenzyme A + 8Z,11Z-Eicosadienoic Acid => AMP + Diphosphate + 8Z,11Z-Eicosadienoyl Coenzyme A

Names: Long-Chain-Fatty-Acid Coenzyme A Ligase

Source identifiers: BiGG HMR_0301, BiGG HMR_2970, VMH HMR_0301, VMH HMR_2970
MetaNetX MNXR158300
